Lipids PhosphatidyletanolaminePhosphatidylserineMetabolism in Plasmodium falciparum (part 1 of 2)
Subsystem of Plata2010_P_falciparum_iTH366 (BioModels MODEL1007060000), a genome-scale metabolic model of Plasmodium falciparum. It holds 150 reactions and 33 genes.

- ATP_C10H12N5O13P3 + Coenzyme A + Decanoate n C100 -> AMP_C10H12N5O7P + Decanoyl CoA n C100CoA + Diphosphate_HO7P2 in the apicoplast. Long-chain-fatty-acid-CoA_ligase (EC 6.2.1.3), encoded by (MAL13P1_485) or (PF07_0129) or (PF14_0751) or (PF14_0761) or (PFB0685c) or (PFB0695c) or (PFC0050c) or (PFD0085c) or (PFE1250w) or (PFF0945c) or (PFL1880w) or (PFL2570w).
- ATP_C10H12N5O13P3 + Coenzyme A + Dodecanoate n C120 -> AMP_C10H12N5O7P + Dodecanoyl CoA n C120CoA + Diphosphate_HO7P2 in the apicoplast. Long-chain-fatty-acid-CoA_ligase (EC 6.2.1.3), encoded by (MAL13P1_485) or (PF07_0129) or (PF14_0751) or (PF14_0761) or (PFB0685c) or (PFB0695c) or (PFC0050c) or (PFD0085c) or (PFE1250w) or (PFF0945c) or (PFL1880w) or (PFL2570w).
- ATP_C10H12N5O13P3 + Coenzyme A + tetradecanoate n C140 -> AMP_C10H12N5O7P + Diphosphate_HO7P2 + Tetradecanoyl CoA n C140CoA in the apicoplast. Long-chain-fatty-acid-CoA_ligase (EC 6.2.1.3), encoded by (MAL13P1_485) or (PF07_0129) or (PF14_0751) or (PF14_0761) or (PFB0685c) or (PFB0695c) or (PFC0050c) or (PFD0085c) or (PFE1250w) or (PFF0945c) or (PFL1880w) or (PFL2570w).
- ATP_C10H12N5O13P3 + Coenzyme A + tetradecenoate n C141 -> AMP_C10H12N5O7P + Diphosphate_HO7P2 + Tetradecenoyl CoA n C141CoA in the apicoplast. Long-chain-fatty-acid-CoA_ligase (EC 6.2.1.3), encoded by (MAL13P1_485) or (PF07_0129) or (PF14_0751) or (PF14_0761) or (PFB0685c) or (PFB0695c) or (PFC0050c) or (PFD0085c) or (PFE1250w) or (PFF0945c) or (PFL1880w) or (PFL2570w).
- ATP_C10H12N5O13P3 + Coenzyme A + Hexadecanoate n C160 -> AMP_C10H12N5O7P + Palmitoyl CoA n C160CoA + Diphosphate_HO7P2 in the apicoplast. Long-chain-fatty-acid-CoA_ligase (EC 6.2.1.3), encoded by (MAL13P1_485) or (PF07_0129) or (PF14_0751) or (PF14_0761) or (PFB0685c) or (PFB0695c) or (PFC0050c) or (PFD0085c) or (PFE1250w) or (PFF0945c) or (PFL1880w) or (PFL2570w).
- ATP_C10H12N5O13P3 + Coenzyme A + Hexadecenoate n C161 -> AMP_C10H12N5O7P + Hexadecenoyl CoA n C161CoA + Diphosphate_HO7P2 in the apicoplast. Long-chain-fatty-acid-CoA_ligase (EC 6.2.1.3), encoded by (MAL13P1_485) or (PF07_0129) or (PF14_0751) or (PF14_0761) or (PFB0685c) or (PFB0695c) or (PFC0050c) or (PFD0085c) or (PFE1250w) or (PFF0945c) or (PFL1880w) or (PFL2570w).
- ATP_C10H12N5O13P3 + Coenzyme A + octadecanoate n C180 -> AMP_C10H12N5O7P + Diphosphate_HO7P2 + Stearoyl CoA n C180CoA in the apicoplast. Long-chain-fatty-acid-CoA_ligase (EC 6.2.1.3), encoded by (MAL13P1_485) or (PF07_0129) or (PF14_0751) or (PF14_0761) or (PFB0685c) or (PFB0695c) or (PFC0050c) or (PFD0085c) or (PFE1250w) or (PFF0945c) or (PFL1880w) or (PFL2570w).
- ATP_C10H12N5O13P3 + Coenzyme A + octadecenoate n C181 -> AMP_C10H12N5O7P + Octadecenoyl CoA n C181CoA + Diphosphate_HO7P2 in the apicoplast. Long-chain-fatty-acid-CoA_ligase (EC 6.2.1.3), encoded by (MAL13P1_485) or (PF07_0129) or (PF14_0751) or (PF14_0761) or (PFB0685c) or (PFB0695c) or (PFC0050c) or (PFD0085c) or (PFE1250w) or (PFF0945c) or (PFL1880w) or (PFL2570w).
- ATP_C10H12N5O13P3 + Coenzyme A + Hexanoate n C60 -> AMP_C10H12N5O7P + Hexanoyl CoA n C60CoA + Diphosphate_HO7P2 in the apicoplast. Long-chain-fatty-acid-CoA_ligase (EC 6.2.1.3), encoded by (MAL13P1_485) or (PF07_0129) or (PF14_0751) or (PF14_0761) or (PFB0685c) or (PFB0695c) or (PFC0050c) or (PFD0085c) or (PFE1250w) or (PFF0945c) or (PFL1880w) or (PFL2570w).
- ATP_C10H12N5O13P3 + Coenzyme A + octanoate n C80 -> AMP_C10H12N5O7P + Octanoyl CoA n C80CoA + Diphosphate_HO7P2 in the apicoplast. Long-chain-fatty-acid-CoA_ligase (EC 6.2.1.3), encoded by (MAL13P1_485) or (PF07_0129) or (PF14_0751) or (PF14_0761) or (PFB0685c) or (PFB0695c) or (PFC0050c) or (PFD0085c) or (PFE1250w) or (PFF0945c) or (PFL1880w) or (PFL2570w).
- Dodecanoyl ACP n C120ACP + Glycerol 3 phosphate -> 1 dodecanoyl sn glycerol 3 phosphate + acyl carrier protein in the apicoplast. glycerol-3-phosphate_O-acyltransferase (EC 2.3.1.15), encoded by (PF13_0100) or (PFL0620c).
- 1 dodecanoyl sn glycerol 3 phosphate + Dodecanoyl ACP n C120ACP -> acyl carrier protein + 1 2 didodecanoyl sn glycerol 3 phosphate in the apicoplast. 1-acylglycerol-3-phosphate_O-acyltransferase (EC 2.3.1.51), encoded by PF14_0421.
- Glycerol 3 phosphate + Myristoyl ACP n C140ACP -> 1 tetradecanoyl sn glycerol 3 phosphate + acyl carrier protein in the apicoplast. glycerol-3-phosphate_O-acyltransferase (EC 2.3.1.15), encoded by (PF13_0100) or (PFL0620c).
- 1 tetradecanoyl sn glycerol 3 phosphate + Myristoyl ACP n C140ACP -> acyl carrier protein + 1 2 ditetradecanoyl sn glycerol 3 phosphate in the apicoplast. 1-acylglycerol-3-phosphate_O-acyltransferase (EC 2.3.1.51), encoded by PF14_0421.
- Glycerol 3 phosphate + cis tetradec 7 enoyl acyl carrier protein n C141 -> 1 tetradec 7 enoyl sn glycerol 3 phosphate + acyl carrier protein in the apicoplast. glycerol-3-phosphate_O-acyltransferase (EC 2.3.1.15), encoded by (PF13_0100) or (PFL0620c).
- 1 tetradec 7 enoyl sn glycerol 3 phosphate + cis tetradec 7 enoyl acyl carrier protein n C141 -> acyl carrier protein + 1 2 ditetradec 7 enoyl sn glycerol 3 phosphate in the apicoplast. 1-acylglycerol-3-phosphate_O-acyltransferase (EC 2.3.1.51), encoded by PF14_0421.
- Glycerol 3 phosphate + Palmitoyl ACP n C160ACP -> 1 hexadecanoyl sn glycerol 3 phosphate + acyl carrier protein in the apicoplast. glycerol-3-phosphate_O-acyltransferase (EC 2.3.1.15), encoded by (PF13_0100) or (PFL0620c).
- 1 hexadecanoyl sn glycerol 3 phosphate + Palmitoyl ACP n C160ACP -> acyl carrier protein + 1 2 dihexadecanoyl sn glycerol 3 phosphate in the apicoplast. 1-acylglycerol-3-phosphate_O-acyltransferase (EC 2.3.1.51), encoded by PF14_0421.
- Glycerol 3 phosphate + cis hexadec 9 enoyl acyl carrier protein n C161 -> 1 hexadec 9 enoyl sn glycerol 3 phosphate + acyl carrier protein in the apicoplast. glycerol-3-phosphate_O-acyltransferase (EC 2.3.1.15), encoded by (PF13_0100) or (PFL0620c).
- 1 hexadec 9 enoyl sn glycerol 3 phosphate + cis hexadec 9 enoyl acyl carrier protein n C161 -> acyl carrier protein + 1 2 dihexadec 9 enoyl sn glycerol 3 phosphate in the apicoplast. 1-acylglycerol-3-phosphate_O-acyltransferase (EC 2.3.1.51), encoded by PF14_0421.
- Glycerol 3 phosphate + Octadecanoyl ACP n C180ACP -> 1 octadecanoyl sn glycerol 3 phosphate + acyl carrier protein in the apicoplast. glycerol-3-phosphate_O-acyltransferase (EC 2.3.1.15), encoded by (PF13_0100) or (PFL0620c).
- 1 octadecanoyl sn glycerol 3 phosphate + Octadecanoyl ACP n C180ACP -> acyl carrier protein + 1 2 dioctadecanoyl sn glycerol 3 phosphate in the apicoplast. 1-acylglycerol-3-phosphate_O-acyltransferase (EC 2.3.1.51), encoded by PF14_0421.
- Glycerol 3 phosphate + cis octadec 11 enoyl acyl carrier protein n C181 -> 1 octadec 11 enoyl sn glycerol 3 phosphate + acyl carrier protein in the apicoplast. glycerol-3-phosphate_O-acyltransferase (EC 2.3.1.15), encoded by (PF13_0100) or (PFL0620c).
- 1 octadec 11 enoyl sn glycerol 3 phosphate + cis octadec 11 enoyl acyl carrier protein n C181 -> acyl carrier protein + 1 2 dioctadec 11 enoyl sn glycerol 3 phosphate in the apicoplast. 1-acylglycerol-3-phosphate_O-acyltransferase (EC 2.3.1.51), encoded by PF14_0421.
- 1 2 Diacyl sn glycerol didodecanoyl n C120 + ATP_C10H12N5O13P3 -> ADP_C10H12N5O10P2 + H_H + 1 2 didodecanoyl sn glycerol 3 phosphate in the cytosol. diacylglycerol_kinase (EC 2.7.1.107), encoded by (PF14_0681) or (PFI1485c).
- CTP_C9H12N3O14P3 + H_H + 1 2 didodecanoyl sn glycerol 3 phosphate -> CDP 1 2 didodecanoylglycerol + Diphosphate_HO7P2 in the cytosol. phosphatidate_cytidylyltransferase (EC 2.7.7.41), encoded by PF14_0097.
- CDP 1 2 didodecanoylglycerol + L Serine -> CMP_C9H12N3O8P + H_H + phosphatidylserine didodecanoyl n C120 in the cytosol. CDP-diacylglycerol-serine_O-phosphatidyltransferase (EC 2.7.8.8), encoded by MAL13P1_335.
- 0.01 diacylglycerol + CDPethanolamine_C11H19N4O11P2 <-> CMP_C9H12N3O8P + H_H + 0.01 phosphatidylethanolamine_C3740H7244N100O800P100 in the cytosol. ethanolaminephosphotransferase (EC 2.7.8.1), encoded by PFF1375c.
- CTP_C9H12N3O14P3 + H_H + 1 2 ditetradecanoyl sn glycerol 3 phosphate -> CDP 1 2 ditetradecanoylglycerol + Diphosphate_HO7P2 in the cytosol. phosphatidate_cytidylyltransferase (EC 2.7.7.41), encoded by PF14_0097.
- CDP 1 2 ditetradecanoylglycerol + L Serine -> CMP_C9H12N3O8P + H_H + phosphatidylserine ditetradecanoyl n C140 in the cytosol. CDP-diacylglycerol-serine_O-phosphatidyltransferase (EC 2.7.8.8), encoded by MAL13P1_335.
- CTP_C9H12N3O14P3 + H_H + 1 2 ditetradec 7 enoyl sn glycerol 3 phosphate -> CDP 1 2 ditetradec 7 enoylglycerol + Diphosphate_HO7P2 in the cytosol. phosphatidate_cytidylyltransferase (EC 2.7.7.41), encoded by PF14_0097.
- CDP 1 2 ditetradec 7 enoylglycerol + L Serine -> CMP_C9H12N3O8P + H_H + phosphatidylserine ditetradec 7 enoyl n C141 in the cytosol. CDP-diacylglycerol-serine_O-phosphatidyltransferase (EC 2.7.8.8), encoded by MAL13P1_335.
- CTP_C9H12N3O14P3 + H_H + 1 2 dihexadecanoyl sn glycerol 3 phosphate -> CDP 1 2 dihexadecanoylglycerol + Diphosphate_HO7P2 in the cytosol. phosphatidate_cytidylyltransferase (EC 2.7.7.41), encoded by PF14_0097.
- CDP 1 2 dihexadecanoylglycerol + L Serine -> CMP_C9H12N3O8P + H_H + phosphatidylserine dihexadecanoyl n C160 in the cytosol. CDP-diacylglycerol-serine_O-phosphatidyltransferase (EC 2.7.8.8), encoded by MAL13P1_335.
- CTP_C9H12N3O14P3 + H_H + 1 2 dihexadec 9 enoyl sn glycerol 3 phosphate -> CDP 1 2 dihexadec 9 enoylglycerol + Diphosphate_HO7P2 in the cytosol. phosphatidate_cytidylyltransferase (EC 2.7.7.41), encoded by PF14_0097.
- CDP 1 2 dihexadec 9 enoylglycerol + L Serine -> CMP_C9H12N3O8P + H_H + phosphatidylserine dihexadec 9 enoyl n C161 in the cytosol. CDP-diacylglycerol-serine_O-phosphatidyltransferase (EC 2.7.8.8), encoded by MAL13P1_335.
- CTP_C9H12N3O14P3 + H_H + 1 2 dioctadecanoyl sn glycerol 3 phosphate -> CDP 1 2 dioctadecanoylglycerol + Diphosphate_HO7P2 in the cytosol. phosphatidate_cytidylyltransferase (EC 2.7.7.41), encoded by PF14_0097.
- CDP 1 2 dioctadecanoylglycerol + L Serine -> CMP_C9H12N3O8P + H_H + phosphatidylserine dioctadecanoyl n C180 in the cytosol. CDP-diacylglycerol-serine_O-phosphatidyltransferase (EC 2.7.8.8), encoded by MAL13P1_335.
- CTP_C9H12N3O14P3 + H_H + 1 2 dioctadec 11 enoyl sn glycerol 3 phosphate -> CDP 1 2 dioctadec 11 enoylglycerol + Diphosphate_HO7P2 in the cytosol. phosphatidate_cytidylyltransferase (EC 2.7.7.41), encoded by PF14_0097.
- CDP 1 2 dioctadec 11 enoylglycerol + L Serine -> CMP_C9H12N3O8P + H_H + phosphatidylserine dioctadec 11 enoyl n C181 in the cytosol. CDP-diacylglycerol-serine_O-phosphatidyltransferase (EC 2.7.8.8), encoded by MAL13P1_335.
- CTP_C9H12N3O14P3 + Ethanolamine phosphate + H_H -> CDPethanolamine_C11H19N4O11P2 + Diphosphate_HO7P2 in the cytosol. ethanolamine-phosphate_cytidylyltransferase (EC 2.7.7.14), encoded by PF13_0253.
- H_H + phosphatidylserine didodecanoyl n C120 -> CO2_CO2 + phosphatidylethanolamine didodecanoyl n C120 in the cytosol. Phosphatidylserine_decarboxylase (EC 4.1.1.65), encoded by PFI1370c.
- H2O_H2O + phosphatidylethanolamine didodecanoyl n C120 -> 1 Acyl sn glycero 3 phosphoethanolamine n C120 + Dodecanoate n C120 + H_H in the cytosol. phospholipase_A2 (EC 3.1.1.4), encoded by PFB0410c.
- 1 Acyl sn glycero 3 phosphoethanolamine n C120 + H2O_H2O -> Dodecanoate n C120 + sn Glycero 3 phosphoethanolamine + H_H in the cytosol. lysophospholipase (EC 3.1.1.5), encoded by (PF07_0005) or (PF07_0040) or (PF10_0379) or (PF14_0017) or (PF14_0737) or (PF14_0738).
- sn Glycero 3 phosphoethanolamine + H2O_H2O -> Ethanolamine_C2H8NO + Glycerol 3 phosphate + H_H in the cytosol. glycerophosphodiester_phosphodiesterase (EC 3.1.4.46), encoded by PF14_0060.
- ATP_C10H12N5O13P3 + Ethanolamine_C2H8NO -> ADP_C10H12N5O10P2 + Ethanolamine phosphate + H_H in the cytosol. ethanolamine_kinase (EC 2.7.1.82), encoded by PF11_0257.
- H_H + phosphatidylserine ditetradecanoyl n C140 -> CO2_CO2 + phosphatidylethanolamine ditetradecanoyl n C140 in the cytosol. Phosphatidylserine_decarboxylase (EC 4.1.1.65), encoded by PFI1370c.
- H2O_H2O + phosphatidylethanolamine ditetradecanoyl n C140 -> 1 Acyl sn glycero 3 phosphoethanolamine n C140 + H_H + tetradecanoate n C140 in the cytosol. phospholipase_A2 (EC 3.1.1.4), encoded by PFB0410c.
- 1 Acyl sn glycero 3 phosphoethanolamine n C140 + H2O_H2O -> sn Glycero 3 phosphoethanolamine + H_H + tetradecanoate n C140 in the cytosol. lysophospholipase (EC 3.1.1.5), encoded by (PF07_0005) or (PF07_0040) or (PF10_0379) or (PF14_0017) or (PF14_0737) or (PF14_0738).
- sn Glycero 3 phosphoethanolamine + H2O_H2O -> Ethanolamine_C2H8NO + Glycerol 3 phosphate + H_H in the cytosol. glycerophosphodiester_phosphodiesterase (EC 3.1.4.46), encoded by PF14_0060.
- CDP 1 2 didodecanoylglycerol + Glycerol 3 phosphate -> CMP_C9H12N3O8P + H_H + Phosphatidylglycerophosphate didodecanoyl n C120 in the cytosol. CDP-diacylglycerol-glycerol-3-phosphate_3-phosphatidyltransferase (EC 2.7.8.5), encoded by MAL8P1_58.
- H_H + phosphatidylserine ditetradec 7 enoyl n C141 -> CO2_CO2 + phosphatidylethanolamine ditetradec 7 enoyl n C141 in the cytosol. Phosphatidylserine_decarboxylase (EC 4.1.1.65), encoded by PFI1370c.
- H2O_H2O + phosphatidylethanolamine ditetradec 7 enoyl n C141 -> 1 Acyl sn glycero 3 phosphoethanolamine n C141 + H_H + tetradecenoate n C141 in the cytosol. phospholipase_A2 (EC 3.1.1.4), encoded by PFB0410c.
- 1 Acyl sn glycero 3 phosphoethanolamine n C141 + H2O_H2O -> sn Glycero 3 phosphoethanolamine + H_H + tetradecenoate n C141 in the cytosol. lysophospholipase (EC 3.1.1.5), encoded by (PF07_0005) or (PF07_0040) or (PF10_0379) or (PF14_0017) or (PF14_0737) or (PF14_0738).
- H_H + phosphatidylserine dihexadecanoyl n C160 -> CO2_CO2 + phosphatidylethanolamine dihexadecanoyl n C160 in the cytosol. Phosphatidylserine_decarboxylase (EC 4.1.1.65), encoded by PFI1370c.
- H2O_H2O + phosphatidylethanolamine dihexadecanoyl n C160 -> 1 Acyl sn glycero 3 phosphoethanolamine n C160 + H_H + Hexadecanoate n C160 in the cytosol. phospholipase_A2 (EC 3.1.1.4), encoded by PFB0410c.
- 1 Acyl sn glycero 3 phosphoethanolamine n C160 + H2O_H2O -> sn Glycero 3 phosphoethanolamine + H_H + Hexadecanoate n C160 in the cytosol. lysophospholipase (EC 3.1.1.5), encoded by (PF07_0005) or (PF07_0040) or (PF10_0379) or (PF14_0017) or (PF14_0737) or (PF14_0738).
- H_H + phosphatidylserine dihexadec 9 enoyl n C161 -> CO2_CO2 + phosphatidylethanolamine dihexadec 9enoyl n C161 in the cytosol. Phosphatidylserine_decarboxylase (EC 4.1.1.65), encoded by PFI1370c.
- H2O_H2O + phosphatidylethanolamine dihexadec 9enoyl n C161 -> 1 Acyl sn glycero 3 phosphoethanolamine n C161 + H_H + Hexadecenoate n C161 in the cytosol. phospholipase_A2 (EC 3.1.1.4), encoded by PFB0410c.
- 1 Acyl sn glycero 3 phosphoethanolamine n C161 + H2O_H2O -> sn Glycero 3 phosphoethanolamine + H_H + Hexadecenoate n C161 in the cytosol. lysophospholipase (EC 3.1.1.5), encoded by (PF07_0005) or (PF07_0040) or (PF10_0379) or (PF14_0017) or (PF14_0737) or (PF14_0738).
- H_H + phosphatidylserine dioctadecanoyl n C180 -> CO2_CO2 + phosphatidylethanolamine dioctadecanoyl n C180 in the cytosol. Phosphatidylserine_decarboxylase (EC 4.1.1.65), encoded by PFI1370c.
- H2O_H2O + phosphatidylethanolamine dioctadecanoyl n C180 -> 1 Acyl sn glycero 3 phosphoethanolamine n C180 + H_H + octadecanoate n C180 in the cytosol. phospholipase_A2 (EC 3.1.1.4), encoded by PFB0410c.
- 1 Acyl sn glycero 3 phosphoethanolamine n C180 + H2O_H2O -> sn Glycero 3 phosphoethanolamine + H_H + octadecanoate n C180 in the cytosol. lysophospholipase (EC 3.1.1.5), encoded by (PF07_0005) or (PF07_0040) or (PF10_0379) or (PF14_0017) or (PF14_0737) or (PF14_0738).
- H_H + phosphatidylserine dioctadec 11 enoyl n C181 -> CO2_CO2 + phosphatidylethanolamine dioctadec 11 enoyl n C181 in the cytosol. Phosphatidylserine_decarboxylase (EC 4.1.1.65), encoded by PFI1370c.
- H2O_H2O + phosphatidylethanolamine dioctadec 11 enoyl n C181 -> 1 Acyl sn glycero 3 phosphoethanolamine n C181 + H_H + octadecenoate n C181 in the cytosol. phospholipase_A2 (EC 3.1.1.4), encoded by PFB0410c.
- 1 Acyl sn glycero 3 phosphoethanolamine n C181 + H2O_H2O -> sn Glycero 3 phosphoethanolamine + H_H + octadecenoate n C181 in the cytosol. lysophospholipase (EC 3.1.1.5), encoded by (PF07_0005) or (PF07_0040) or (PF10_0379) or (PF14_0017) or (PF14_0737) or (PF14_0738).
- CDP 1 2 ditetradecanoylglycerol + Glycerol 3 phosphate -> CMP_C9H12N3O8P + H_H + Phosphatidylglycerophosphate ditetradecanoyl n C140 in the cytosol. CDP-diacylglycerol-glycerol-3-phosphate_3-phosphatidyltransferase (EC 2.7.8.5), encoded by MAL8P1_58.
- CDP 1 2 ditetradec 7 enoylglycerol + Glycerol 3 phosphate -> CMP_C9H12N3O8P + H_H + Phosphatidylglycerophosphate ditetradec 7 enoyl n C141 in the cytosol. CDP-diacylglycerol-glycerol-3-phosphate_3-phosphatidyltransferase (EC 2.7.8.5), encoded by MAL8P1_58.
- CDP 1 2 dihexadecanoylglycerol + Glycerol 3 phosphate -> CMP_C9H12N3O8P + H_H + Phosphatidylglycerophosphate dihexadecanoyl n C160 in the cytosol. CDP-diacylglycerol-glycerol-3-phosphate_3-phosphatidyltransferase (EC 2.7.8.5), encoded by MAL8P1_58.
- CDP 1 2 dihexadec 9 enoylglycerol + Glycerol 3 phosphate -> CMP_C9H12N3O8P + H_H + Phosphatidylglycerophosphate dihexadec 9 enoyl n C161 in the cytosol. CDP-diacylglycerol-glycerol-3-phosphate_3-phosphatidyltransferase (EC 2.7.8.5), encoded by MAL8P1_58.
- CDP 1 2 dioctadecanoylglycerol + Glycerol 3 phosphate -> CMP_C9H12N3O8P + H_H + Phosphatidylglycerophosphate dioctadecanoyl n C180 in the cytosol. CDP-diacylglycerol-glycerol-3-phosphate_3-phosphatidyltransferase (EC 2.7.8.5), encoded by MAL8P1_58.
- CDP 1 2 dioctadec 11 enoylglycerol + Glycerol 3 phosphate -> CMP_C9H12N3O8P + H_H + Phosphatidylglycerophosphate dioctadec 11 enoyl n C181 in the cytosol. CDP-diacylglycerol-glycerol-3-phosphate_3-phosphatidyltransferase (EC 2.7.8.5), encoded by MAL8P1_58.
- H2O_H2O + 1 2 didodecanoyl sn glycerol 3 phosphate -> 1 dodecanoyl sn glycerol 3 phosphate + Dodecanoate n C120 + H_H in the cytosol. phospholipase_A2 (EC 3.1.1.4), encoded by PFB0410c.
- 1 dodecanoyl sn glycerol 3 phosphate + H2O_H2O -> Dodecanoate n C120 + Glycerol 3 phosphate + H_H in the cytosol. lysophospholipase (EC 3.1.1.5), encoded by (PF07_0005) or (PF07_0040) or (PF10_0379) or (PF14_0017) or (PF14_0737) or (PF14_0738).
- 1 2 Diacyl sn glycerol ditetradecanoyl n C140 + ATP_C10H12N5O13P3 -> ADP_C10H12N5O10P2 + H_H + 1 2 ditetradecanoyl sn glycerol 3 phosphate in the cytosol. diacylglycerol_kinase (EC 2.7.1.107), encoded by (PF14_0681) or (PFI1485c).